MNXR161024: Phospholipase A2 (18:0/18:2(9Z,12Z)) (phosphatidylethanolamine)

Reaction: Phosphatidylethanolamine(18:0/18:2(9Z,12Z)) (MNXM1093869) + H2O (WATER) = (9Z,12Z)-octadecadienoate (MNXM1108069) + 1-octadecanoyl-sn-glycero-3-phosphoethanolamine (MNXM722840)
Not balanced or not checked.
Compounds:
- Phosphatidylethanolamine(18:0/18:2(9Z,12Z)) (MNXM1093869; biggM:pe180182n6)
- H2O (WATER; mnx:WATER), H2O, charge 0, SMILES [H]O[H]
- (9Z,12Z)-octadecadienoate (MNXM1108069; chebi:30245), C18H31O2, charge -1, SMILES CCCCC/C=C\C/C=C\CCCCCCCC(=O)[O-]
- 1-octadecanoyl-sn-glycero-3-phosphoethanolamine (MNXM722840; chebi:75036), C23H48NO7P, charge 0, SMILES CCCCCCCCCCCCCCCCCC(=O)OC[C@@H](O)COP(=O)([O-])OCC[NH3+]

The same reaction in each source database:
- BiGG PLA2PE_STC_LNA_c (Phospholipase A2 (18:0/18:2(9Z,12Z)) (phosphatidylethanolamine)): H+ + Linoleic acid (all cis C18:2) n-6 + 1-Acyl-sn-glycero-3-phosphoethanolamine (n-C18:0) = H2O H2O + Phosphatidylethanolamine(18:0/18:2(9Z,12Z))
